Human-GEM: Riboflavin metabolism
Organism: Homo sapiens
7 reactions and 9 genes.

1. FAD nucleotidohydrolase, EC 3.6.1.9, 3.6.1.18
   FAD + H2O -> AMP + FMN + 2 H+  (cytosol)
   Genes: ENPP3 or ENPP1
   Evidence: PMID 11579996, 11946484, 1315502, 5636362, 8881717, 9211338

2. riboflavin-5-phosphate phosphohydrolase, EC 3.1.3.2
   FMN + H2O -> Pi + riboflavin  (cytosol)
   Genes: ACP3 or ACP4 or ACP7
   Evidence: PMID 12623014, 14630025

3. ATP:riboflavin 5'-phosphotransferase, EC 2.7.1.26
   ATP + riboflavin -> ADP + FMN + H+  (cytosol)
   Genes: RFK
   Evidence: PMID 12623014, 14630025

4. ATP:FMN adenylyltransferase, EC 2.7.7.2
   ATP + FMN + H+ -> FAD + PPi  (cytosol)
   Genes: FLAD1 or LENEP
   Evidence: PMID 16643857, 2157358, 6298797

5. FADH2:NAD+ oxidoreductase, EC 1.5.1.38
   FAD + H+ + NADH -> FADH2 + NAD+  (cytosol)
   Evidence: PMID 10620517

6. FADH2:NADP+ oxidoreductase, EC 1.5.1.30
   FAD + H+ + NADPH -> FADH2 + NADP+  (cytosol)
   Genes: BLVRB
   Evidence: PMID 10620517

7. FAD diphosphatase, EC 3.6.1.18
   FAD + H2O -> AMP + FMN + 2 H+  (peroxisome)
   Evidence: PMID 22185573

Genes: RFK, ACP3, ACP4, ACP7, FLAD1, LENEP, ENPP3, ENPP1, BLVRB